# Prostaglandin F2beta
KEGG compound C02314
Also called: Prostaglandin F2b; Prosta-5,13-dien-1-oic acid, 9,11,15-trihydroxy-,(5Z,9beta,11alpha,13E,15S)-; 5-Heptenoic acid, 7-[3,5-dihydroxy-2(3-hydroxy-1-octenyl)cyclopentyl]-, stereoisomer; 9beta,11alpha-PGF2a; 9beta,11alpha-PGF2alpha; PGF2b; PGF2beta

## Properties
  Formula: C20H34O5
  Exact mass: 354.2406
  Mol weight: 354.48

## Classification
  Compounds with biological roles > Lipids > Eicosanoids > Prostaglandins
  Lipids > FA  Fatty acyls > FA03 Eicosanoids > FA0301 Prostaglandins

## Cross-references
  CAS: 4510-16-1
  PubChem: 5368
  ChEBI: 28922
  LIPIDMAPS: LMFA03010025
  NIKKAJI: J20.420J
